Pathway figure: Diagram of potential mechanism of TPX2 in HCC
Paper: Multi-omics integration of TPX2 in prognostic prediction in resectable hepatocellular carcinoma. Haoran Zhao, et al. Discov Oncol. 2025 Dec;16(NA). PMC12162393, F9
Candidate Homo sapiens genes, from OCR of the figure and alias matching: NDUFA13, TPX2, MTOR

Caption: Diagram of potential mechanism of TPX2 in HCC. Positive correlation between TPX2 and DNA replication, G2M checkpoint, PI3 K/AKT/mTOR, and DNA repair signaling pathways. Inverse correlation was observed between TPX2 and fatty acid degradation. TPX2 Targeting protein for Xenopus kinesin-like protein 2; HCC Hepatocellular carcinoma;
